Caption: Metabolic pathway of UDP-Glc.
Paper: Characterization of the galU Gene of Streptococcus pneumoniae Encoding a Uridine Diphosphoglucose Pyrophosphorylase: A Gene Essential for Capsular Polysaccharide Biosynthesis . Marta Mollerach, et al. J Exp Med. 1998 Dec 7;188(11):2047-2056. PMC2212384, F1
Pathway figure: Metabolic pathway of UDP-Glc
